Transport of Mature mRNA derived from an Intron-Containing Transcript
Signed pathway graph from Reactome. Organism: Homo sapiens.
Genes (17): ALYREF, CDC40, DHX38, EIF4E, NXF1, SRRM1, SRSF1, SRSF11, SRSF2, SRSF3, SRSF4, SRSF5, SRSF6, SRSF7, SRSF9, U2AF1, U2AF2

- Nuclear Pore Complex (NPC) activates or gives rise to (+) Export Receptor bound mature mRNA Complex
- TAP:3'-polyadenylated, capped mRNA complex is a complex of 3'-polyadenylated, capped mRNA complex, NXF1
- DHX38 is released or formed from Nuclear Pore Complex (NPC), TAP:3'-polyadenylated, capped mRNA complex
- SFRS4 is released or formed from TAP:3'-polyadenylated, capped mRNA complex
- SFRS6 is released or formed from TAP:3'-polyadenylated, capped mRNA complex
- U2AF2 is released or formed from TAP:3'-polyadenylated, capped mRNA complex
- SFRS7 is released or formed from TAP:3'-polyadenylated, capped mRNA complex
- SFRS5 is released or formed from TAP:3'-polyadenylated, capped mRNA complex
- SFRS3 is released or formed from TAP:3'-polyadenylated, capped mRNA complex
- SFRS11 is released or formed from TAP:3'-polyadenylated, capped mRNA complex
- CDC40 is released or formed from TAP:3'-polyadenylated, capped mRNA complex
- U2AF1 is released or formed from TAP:3'-polyadenylated, capped mRNA complex
- SFRS1 is released or formed from TAP:3'-polyadenylated, capped mRNA complex
- SFRS2 is released or formed from TAP:3'-polyadenylated, capped mRNA complex
- Export Receptor bound mature mRNA Complex is a complex of TAP:3'-polyadenylated, capped mRNA complex
- Export Receptor bound mature mRNA Complex activates or gives rise to (+) Export Receptor bound mature mRNA Complex
- SRRM1 is released or formed from Nuclear Pore Complex (NPC), EIF4E, Export Receptor bound mature mRNA Complex
- THOC4 is released or formed from EIF4E, Export Receptor bound mature mRNA Complex
- Mature mRNP Complex is a complex of EIF4E, Export Receptor bound mature mRNA Complex
- NXF1 is released or formed from EIF4E, Export Receptor bound mature mRNA Complex
- SFRS9 is released or formed from TAP:3'-polyadenylated, capped mRNA complex